LCB2 (SGD:S000002469)
Organism: Saccharomyces cerevisiae S288C
Type: Gene Ontology causal activity model

Annotated activities:
- LCB2 acts in sphingolipid biosynthetic process [mutant phenotype: PMID 1556076]
- LCB2 has serine C-palmitoyltransferase activity [mutant phenotype: PMID 1556076]
Other statements:
- LCB2 (located in endoplasmic reticulum) [high throughput direct assay: PMID 26928762]
- LCB2 (part of serine palmitoyltransferase complex) [direct assay: PMID 20182505]